Galactarate degradation in Shigella boydii serotype 18 (strain CDC 3083-94 / BS512)

Class: Carbohydrate acid metabolism

Sub-pathway: D-glycerate from galactarate
Step 2 of 3: 5-keto-4-deoxy-D-glucarate aldolase, gene garL (SbBS512_E3232), UniProt B2U092, EC 4.1.2.20
  5-dehydro-4-deoxy-D-glucarate = 2-hydroxy-3-oxopropanoate + pyruvate [RHEA:27726]
  2-dehydro-3-deoxy-D-glucarate = 2-hydroxy-3-oxopropanoate + pyruvate [RHEA:10268]
  Cofactors: Mg(2+)
  Function: Catalyzes the reversible retro-aldol cleavage of both 5-keto-4-deoxy-D-glucarate and 2-keto-3-deoxy-D-glucarate to pyruvate and tartronic semialdehyde.
  Evidence for the pathway: by sequence model
